MNXR109354: benzene-1,4-dicarboxylate,NADH:oxygen oxidoreductase (1,2-hydroxylating)

Reaction: NADH + H(+) + terephthalate + O2 = (3S,4R)-3,4-dihydroxycyclohexa-1,5-diene-1,4-dicarboxylate + NAD(+)
Mass and charge balanced.
Compounds:
- NADH (MNXM10; chebi:57945), C21H27N7O14P2, charge -2, SMILES NC(=O)C1=CN([C@@H]2O[C@H](COP(=O)([O-])OP(=O)([O-])OC[C@H]3O[C@@H](N4C=NC5=C4N=CN=C5N)[C@H](O)[C@@H]3O)[C@@H](O)[C@H]2O)C=CC1
- H(+) (MNXM1; mnx:PROTON), H, charge 1, SMILES [H+]
- terephthalate (MNXM2734; chebi:30043), C8H4O4, charge -2, SMILES O=C([O-])C1=CC=C(C(=O)[O-])C=C1
- O2 (MNXM735438; chebi:15379), O2, charge 0, SMILES O=O
- (3S,4R)-3,4-dihydroxycyclohexa-1,5-diene-1,4-dicarboxylate (MNXM1866; chebi:57412), C8H6O6, charge -2, SMILES O=C([O-])C1=C[C@H](O)[C@@](O)(C(=O)[O-])C=C1
- NAD(+) (MNXM8; chebi:57540), C21H26N7O14P2, charge -1, SMILES NC(=O)C1=CC=C[N+]([C@@H]2O[C@H](COP(=O)([O-])OP(=O)([O-])OC[C@H]3O[C@@H](N4C=NC5=C4N=CN=C5N)[C@H](O)[C@@H]3O)[C@@H](O)[C@H]2O)=C1
EC numbers: 1.14.12.15 (terephthalate 1,2-dioxygenase)

The same reaction in each source database:
- KEGG R05148 (benzene-1,4-dicarboxylate,NADH:oxygen oxidoreductase (1,2-hydroxylating)): Terephthalate + Oxygen + NADH + H+ <=> (3S,4R)-3,4-Dihydroxycyclohexa-1,5-diene-1,4-dicarboxylate + NAD+
- MetaCyc 1.14.12.15-RXN: terephthalate + dioxygen + NADH + H+ => (1R,6S)-dihydroxycyclohexa-2,4-diene-1,4-dicarboxylate + NAD+
- Rhea 10312: terephthalate + NADH + O2 + H(+) = (3S,4R)-3,4-dihydroxycyclohexa-1,5-diene-1,4-dicarboxylate + NAD(+)
- ModelSEED rxn03490 (benzene-1,4-dicarboxylate, NADH:oxygen oxidoreductase (1,2-hydroxylating); (1,2-hydroxylating); 1,4-dicarboxybenzoate 1,2-dioxygenase; R05148; benzene-1,4-dicarboxylate 1,2-dioxygenase; benzene-1,4-dicarboxylate, NADH:oxygen oxidoreductase; benzene-1,4-dicarboxylate,NADH:oxygen oxidoreductase (1,2-hydroxylating); terephthalate 1,2-dioxygenase): NADH + O2 + H+ + Terephthalate = NAD + Terephthalate-1,2-cis-dihydrodiol
